Reactions recorded in HMDB (Homo sapiens)

2-{6-[2,4-dihydroxy-3-(3-methylbut-2-en-1-yl)benzoyl]-5-(2,4-dihydroxyphenyl)-3-(hydroxymethyl)cyclohex-2-en-1-yl}-5-[(E)-2-(2,4-dihydroxyphenyl)ethenyl]benzene-1,3-diol = 6-{4-[(E)-2-(4-{6-[2,4-dihydroxy-3-(3-methylbut-2-en-1-yl)benzoyl]-5-(2,4-dihydroxyphenyl)-3-(hydroxymethyl)cyclohex-2-en-1-yl}-3,5-dihydroxyphenyl)ethenyl]-3-hydroxyphenoxy}-3,4,5-trihydroxyoxane-2-carboxylic acid
2-{6-[2,4-dihydroxy-3-(3-methylbut-2-en-1-yl)benzoyl]-5-(2,4-dihydroxyphenyl)-3-(hydroxymethyl)cyclohex-2-en-1-yl}-5-[(E)-2-(2,4-dihydroxyphenyl)ethenyl]benzene-1,3-diol = 6-{2-[(E)-2-(4-{6-[2,4-dihydroxy-3-(3-methylbut-2-en-1-yl)benzoyl]-5-(2,4-dihydroxyphenyl)-3-(hydroxymethyl)cyclohex-2-en-1-yl}-3,5-dihydroxyphenyl)ethenyl]-5-hydroxyphenoxy}-3,4,5-trihydroxyoxane-2-carboxylic acid
2-{6-[2,4-dihydroxy-3-(3-methylbut-2-en-1-yl)benzoyl]-5-(2,4-dihydroxyphenyl)-3-(hydroxymethyl)cyclohex-2-en-1-yl}-5-[(E)-2-(2,4-dihydroxyphenyl)ethenyl]benzene-1,3-diol = 6-{4-[6-(2,4-dihydroxyphenyl)-2-{4-[(E)-2-(2,4-dihydroxyphenyl)ethenyl]-2,6-dihydroxyphenyl}-4-(hydroxymethyl)cyclohex-3-ene-1-carbonyl]-3-hydroxy-2-(3-methylbut-2-en-1-yl)phenoxy}-3,4,5-trihydroxyoxane-2-carboxylic acid
2-{6-[2,4-dihydroxy-3-(3-methylbut-2-en-1-yl)benzoyl]-5-(2,4-dihydroxyphenyl)-3-(hydroxymethyl)cyclohex-2-en-1-yl}-5-[(E)-2-(2,4-dihydroxyphenyl)ethenyl]benzene-1,3-diol = ({4-[2,4-dihydroxy-3-(3-methylbut-2-en-1-yl)benzoyl]-5-(2,4-dihydroxyphenyl)-3-{4-[(E)-2-(2,4-dihydroxyphenyl)ethenyl]-2,6-dihydroxyphenyl}cyclohex-1-en-1-yl}methoxy)sulfonic acid
2-{6-[2,4-dihydroxy-3-(3-methylbut-2-en-1-yl)benzoyl]-5-(2,4-dihydroxyphenyl)-4-hydroxy-3-methylcyclohex-2-en-1-yl}-5-[(E)-2-(2,4-dihydroxyphenyl)ethenyl]benzene-1,3-diol = 6-{6-[6-(2,4-dihydroxyphenyl)-2-{4-[(E)-2-(2,4-dihydroxyphenyl)ethenyl]-2,6-dihydroxyphenyl}-5-hydroxy-4-methylcyclohex-3-ene-1-carbonyl]-3-hydroxy-2-(3-methylbut-2-en-1-yl)phenoxy}-3,4,5-trihydroxyoxane-2-carboxylic acid
2-{6-[2,4-dihydroxy-3-(3-methylbut-2-en-1-yl)benzoyl]-5-(2,4-dihydroxyphenyl)-4-hydroxy-3-methylcyclohex-2-en-1-yl}-5-[(E)-2-(2,4-dihydroxyphenyl)ethenyl]benzene-1,3-diol = 6-(4-{6-[2,4-dihydroxy-3-(3-methylbut-2-en-1-yl)benzoyl]-5-{4-[(E)-2-(2,4-dihydroxyphenyl)ethenyl]-2,6-dihydroxyphenyl}-2-hydroxy-3-methylcyclohex-3-en-1-yl}-3-hydroxyphenoxy)-3,4,5-trihydroxyoxane-2-carboxylic acid
2-{6-[2,4-dihydroxy-3-(3-methylbut-2-en-1-yl)benzoyl]-5-(2,4-dihydroxyphenyl)-4-hydroxy-3-methylcyclohex-2-en-1-yl}-5-[(E)-2-(2,4-dihydroxyphenyl)ethenyl]benzene-1,3-diol = 6-(2-{6-[2,4-dihydroxy-3-(3-methylbut-2-en-1-yl)benzoyl]-5-{4-[2-(2,4-dihydroxyphenyl)ethenyl]-2,6-dihydroxyphenyl}-2-hydroxy-3-methylcyclohex-3-en-1-yl}-5-hydroxyphenoxy)-3,4,5-trihydroxyoxane-2-carboxylic acid
2-{6-[2,4-dihydroxy-3-(3-methylbut-2-en-1-yl)benzoyl]-5-(2,4-dihydroxyphenyl)-4-hydroxy-3-methylcyclohex-2-en-1-yl}-5-[(E)-2-(2,4-dihydroxyphenyl)ethenyl]benzene-1,3-diol = 6-(2-{6-[2,4-dihydroxy-3-(3-methylbut-2-en-1-yl)benzoyl]-5-(2,4-dihydroxyphenyl)-4-hydroxy-3-methylcyclohex-2-en-1-yl}-5-[(E)-2-(2,4-dihydroxyphenyl)ethenyl]-3-hydroxyphenoxy)-3,4,5-trihydroxyoxane-2-carboxylic acid
2-{6-[2,4-dihydroxy-3-(3-methylbut-2-en-1-yl)benzoyl]-5-(2,4-dihydroxyphenyl)-4-hydroxy-3-methylcyclohex-2-en-1-yl}-5-[(E)-2-(2,4-dihydroxyphenyl)ethenyl]benzene-1,3-diol = 6-{4-[(E)-2-(4-{6-[2,4-dihydroxy-3-(3-methylbut-2-en-1-yl)benzoyl]-5-(2,4-dihydroxyphenyl)-4-hydroxy-3-methylcyclohex-2-en-1-yl}-3,5-dihydroxyphenyl)ethenyl]-3-hydroxyphenoxy}-3,4,5-trihydroxyoxane-2-carboxylic acid
2-{6-[2,4-dihydroxy-3-(3-methylbut-2-en-1-yl)benzoyl]-5-(2,4-dihydroxyphenyl)-4-hydroxy-3-methylcyclohex-2-en-1-yl}-5-[(E)-2-(2,4-dihydroxyphenyl)ethenyl]benzene-1,3-diol = 6-{2-[(E)-2-(4-{6-[2,4-dihydroxy-3-(3-methylbut-2-en-1-yl)benzoyl]-5-(2,4-dihydroxyphenyl)-4-hydroxy-3-methylcyclohex-2-en-1-yl}-3,5-dihydroxyphenyl)ethenyl]-5-hydroxyphenoxy}-3,4,5-trihydroxyoxane-2-carboxylic acid
2-{6-[2,4-dihydroxy-3-(3-methylbut-2-en-1-yl)benzoyl]-5-(2,4-dihydroxyphenyl)-4-hydroxy-3-methylcyclohex-2-en-1-yl}-5-[(E)-2-(2,4-dihydroxyphenyl)ethenyl]benzene-1,3-diol = 6-{4-[6-(2,4-dihydroxyphenyl)-2-{4-[(E)-2-(2,4-dihydroxyphenyl)ethenyl]-2,6-dihydroxyphenyl}-5-hydroxy-4-methylcyclohex-3-ene-1-carbonyl]-3-hydroxy-2-(3-methylbut-2-en-1-yl)phenoxy}-3,4,5-trihydroxyoxane-2-carboxylic acid
2-{6-[2,4-dihydroxy-3-(3-methylbut-2-en-1-yl)benzoyl]-5-(2,4-dihydroxyphenyl)-4-hydroxy-3-methylcyclohex-2-en-1-yl}-5-[(E)-2-(2,4-dihydroxyphenyl)ethenyl]benzene-1,3-diol = {5-[2,4-dihydroxy-3-(3-methylbut-2-en-1-yl)benzoyl]-6-(2,4-dihydroxyphenyl)-4-{4-[(E)-2-(2,4-dihydroxyphenyl)ethenyl]-2,6-dihydroxyphenyl}-2-methylcyclohex-2-en-1-yl}oxidanesulfonic acid
2-{6-[2,4-dihydroxy-3-(4-hydroxy-3-methylbut-2-en-1-yl)benzoyl]-5-(2,4-dihydroxyphenyl)-3-methylcyclohex-2-en-1-yl}-5-[(E)-2-(2,4-dihydroxyphenyl)ethenyl]benzene-1,3-diol = 6-{6-[6-(2,4-dihydroxyphenyl)-2-{4-[(E)-2-(2,4-dihydroxyphenyl)ethenyl]-2,6-dihydroxyphenyl}-4-methylcyclohex-3-ene-1-carbonyl]-3-hydroxy-2-(4-hydroxy-3-methylbut-2-en-1-yl)phenoxy}-3,4,5-trihydroxyoxane-2-carboxylic acid
2-{6-[2,4-dihydroxy-3-(4-hydroxy-3-methylbut-2-en-1-yl)benzoyl]-5-(2,4-dihydroxyphenyl)-3-methylcyclohex-2-en-1-yl}-5-[(E)-2-(2,4-dihydroxyphenyl)ethenyl]benzene-1,3-diol = 6-(4-{6-[2,4-dihydroxy-3-(4-hydroxy-3-methylbut-2-en-1-yl)benzoyl]-5-{4-[(E)-2-(2,4-dihydroxyphenyl)ethenyl]-2,6-dihydroxyphenyl}-3-methylcyclohex-3-en-1-yl}-3-hydroxyphenoxy)-3,4,5-trihydroxyoxane-2-carboxylic acid
2-{6-[2,4-dihydroxy-3-(4-hydroxy-3-methylbut-2-en-1-yl)benzoyl]-5-(2,4-dihydroxyphenyl)-3-methylcyclohex-2-en-1-yl}-5-[(E)-2-(2,4-dihydroxyphenyl)ethenyl]benzene-1,3-diol = 6-(2-{6-[2,4-dihydroxy-3-(4-hydroxy-3-methylbut-2-en-1-yl)benzoyl]-5-{4-[2-(2,4-dihydroxyphenyl)ethenyl]-2,6-dihydroxyphenyl}-3-methylcyclohex-3-en-1-yl}-5-hydroxyphenoxy)-3,4,5-trihydroxyoxane-2-carboxylic acid
2-{6-[2,4-dihydroxy-3-(4-hydroxy-3-methylbut-2-en-1-yl)benzoyl]-5-(2,4-dihydroxyphenyl)-3-methylcyclohex-2-en-1-yl}-5-[(E)-2-(2,4-dihydroxyphenyl)ethenyl]benzene-1,3-diol = 6-(2-{6-[2,4-dihydroxy-3-(4-hydroxy-3-methylbut-2-en-1-yl)benzoyl]-5-(2,4-dihydroxyphenyl)-3-methylcyclohex-2-en-1-yl}-5-[(E)-2-(2,4-dihydroxyphenyl)ethenyl]-3-hydroxyphenoxy)-3,4,5-trihydroxyoxane-2-carboxylic acid
2-{6-[2,4-dihydroxy-3-(4-hydroxy-3-methylbut-2-en-1-yl)benzoyl]-5-(2,4-dihydroxyphenyl)-3-methylcyclohex-2-en-1-yl}-5-[(E)-2-(2,4-dihydroxyphenyl)ethenyl]benzene-1,3-diol = 6-{4-[(E)-2-(4-{6-[2,4-dihydroxy-3-(4-hydroxy-3-methylbut-2-en-1-yl)benzoyl]-5-(2,4-dihydroxyphenyl)-3-methylcyclohex-2-en-1-yl}-3,5-dihydroxyphenyl)ethenyl]-3-hydroxyphenoxy}-3,4,5-trihydroxyoxane-2-carboxylic acid
2-{6-[2,4-dihydroxy-3-(4-hydroxy-3-methylbut-2-en-1-yl)benzoyl]-5-(2,4-dihydroxyphenyl)-3-methylcyclohex-2-en-1-yl}-5-[(E)-2-(2,4-dihydroxyphenyl)ethenyl]benzene-1,3-diol = 6-{2-[(E)-2-(4-{6-[2,4-dihydroxy-3-(4-hydroxy-3-methylbut-2-en-1-yl)benzoyl]-5-(2,4-dihydroxyphenyl)-3-methylcyclohex-2-en-1-yl}-3,5-dihydroxyphenyl)ethenyl]-5-hydroxyphenoxy}-3,4,5-trihydroxyoxane-2-carboxylic acid
2-{6-[2,4-dihydroxy-3-(4-hydroxy-3-methylbut-2-en-1-yl)benzoyl]-5-(2,4-dihydroxyphenyl)-3-methylcyclohex-2-en-1-yl}-5-[(E)-2-(2,4-dihydroxyphenyl)ethenyl]benzene-1,3-diol = 6-{4-[6-(2,4-dihydroxyphenyl)-2-{4-[(E)-2-(2,4-dihydroxyphenyl)ethenyl]-2,6-dihydroxyphenyl}-4-methylcyclohex-3-ene-1-carbonyl]-3-hydroxy-2-(4-hydroxy-3-methylbut-2-en-1-yl)phenoxy}-3,4,5-trihydroxyoxane-2-carboxylic acid
2-{6-[2,4-dihydroxy-3-(4-hydroxy-3-methylbut-2-en-1-yl)benzoyl]-5-(2,4-dihydroxyphenyl)-3-methylcyclohex-2-en-1-yl}-5-[(E)-2-(2,4-dihydroxyphenyl)ethenyl]benzene-1,3-diol = [(4-{3-[6-(2,4-dihydroxyphenyl)-2-{4-[(E)-2-(2,4-dihydroxyphenyl)ethenyl]-2,6-dihydroxyphenyl}-4-methylcyclohex-3-ene-1-carbonyl]-2,6-dihydroxyphenyl}-2-methylbut-2-en-1-yl)oxy]sulfonic acid
2-(6-{2,4-dihydroxy-3-[(2E)-4-hydroxy-3-methylbut-2-en-1-yl]benzoyl}-5-(2,4-dihydroxyphenyl)-3-methylcyclohex-2-en-1-yl)-5-[(E)-2-(2,4-dihydroxyphenyl)ethenyl]benzene-1,3-diol = 6-[4-(6-{2,4-dihydroxy-3-[(2E)-4-hydroxy-3-methylbut-2-en-1-yl]benzoyl}-5-{4-[(E)-2-(2,4-dihydroxyphenyl)ethenyl]-2,6-dihydroxyphenyl}-3-methylcyclohex-3-en-1-yl)-3-hydroxyphenoxy]-3,4,5-trihydroxyoxane-2-carboxylic acid
2-(6-{2,4-dihydroxy-3-[(2E)-4-hydroxy-3-methylbut-2-en-1-yl]benzoyl}-5-(2,4-dihydroxyphenyl)-3-methylcyclohex-2-en-1-yl)-5-[(E)-2-(2,4-dihydroxyphenyl)ethenyl]benzene-1,3-diol = 6-[2-(6-{2,4-dihydroxy-3-[(2E)-4-hydroxy-3-methylbut-2-en-1-yl]benzoyl}-5-{4-[2-(2,4-dihydroxyphenyl)ethenyl]-2,6-dihydroxyphenyl}-3-methylcyclohex-3-en-1-yl)-5-hydroxyphenoxy]-3,4,5-trihydroxyoxane-2-carboxylic acid
2-(6-{2,4-dihydroxy-3-[(2E)-4-hydroxy-3-methylbut-2-en-1-yl]benzoyl}-5-(2,4-dihydroxyphenyl)-3-methylcyclohex-2-en-1-yl)-5-[(E)-2-(2,4-dihydroxyphenyl)ethenyl]benzene-1,3-diol = 6-[2-(6-{2,4-dihydroxy-3-[(2E)-4-hydroxy-3-methylbut-2-en-1-yl]benzoyl}-5-(2,4-dihydroxyphenyl)-3-methylcyclohex-2-en-1-yl)-5-[(E)-2-(2,4-dihydroxyphenyl)ethenyl]-3-hydroxyphenoxy]-3,4,5-trihydroxyoxane-2-carboxylic acid
2-(6-{2,4-dihydroxy-3-[(2E)-4-hydroxy-3-methylbut-2-en-1-yl]benzoyl}-5-(2,4-dihydroxyphenyl)-3-methylcyclohex-2-en-1-yl)-5-[(E)-2-(2,4-dihydroxyphenyl)ethenyl]benzene-1,3-diol = 6-{4-[(E)-2-[4-(6-{2,4-dihydroxy-3-[(2E)-4-hydroxy-3-methylbut-2-en-1-yl]benzoyl}-5-(2,4-dihydroxyphenyl)-3-methylcyclohex-2-en-1-yl)-3,5-dihydroxyphenyl]ethenyl]-3-hydroxyphenoxy}-3,4,5-trihydroxyoxane-2-carboxylic acid
2-(6-{2,4-dihydroxy-3-[(2E)-4-hydroxy-3-methylbut-2-en-1-yl]benzoyl}-5-(2,4-dihydroxyphenyl)-3-methylcyclohex-2-en-1-yl)-5-[(E)-2-(2,4-dihydroxyphenyl)ethenyl]benzene-1,3-diol = 6-{2-[(E)-2-[4-(6-{2,4-dihydroxy-3-[(2E)-4-hydroxy-3-methylbut-2-en-1-yl]benzoyl}-5-(2,4-dihydroxyphenyl)-3-methylcyclohex-2-en-1-yl)-3,5-dihydroxyphenyl]ethenyl]-5-hydroxyphenoxy}-3,4,5-trihydroxyoxane-2-carboxylic acid
2-(6-{2,4-dihydroxy-3-[(2E)-4-hydroxy-3-methylbut-2-en-1-yl]benzoyl}-5-(2,4-dihydroxyphenyl)-3-methylcyclohex-2-en-1-yl)-5-[(E)-2-(2,4-dihydroxyphenyl)ethenyl]benzene-1,3-diol = 6-{4-[6-(2,4-dihydroxyphenyl)-2-{4-[(E)-2-(2,4-dihydroxyphenyl)ethenyl]-2,6-dihydroxyphenyl}-4-methylcyclohex-3-ene-1-carbonyl]-3-hydroxy-2-[(2E)-4-hydroxy-3-methylbut-2-en-1-yl]phenoxy}-3,4,5-trihydroxyoxane-2-carboxylic acid
2-(6-{2,4-dihydroxy-3-[(2E)-4-hydroxy-3-methylbut-2-en-1-yl]benzoyl}-5-(2,4-dihydroxyphenyl)-3-methylcyclohex-2-en-1-yl)-5-[(E)-2-(2,4-dihydroxyphenyl)ethenyl]benzene-1,3-diol = {[(2E)-4-{3-[6-(2,4-dihydroxyphenyl)-2-{4-[(E)-2-(2,4-dihydroxyphenyl)ethenyl]-2,6-dihydroxyphenyl}-4-methylcyclohex-3-ene-1-carbonyl]-2,6-dihydroxyphenyl}-2-methylbut-2-en-1-yl]oxy}sulfonic acid
2-{6-[2,4-dihydroxy-3-(3-methylbut-2-en-1-yl)benzoyl]-5-(2,4-dihydroxyphenyl)-5-hydroxy-3-methylcyclohex-2-en-1-yl}-5-[(E)-2-(2,4-dihydroxyphenyl)ethenyl]benzene-1,3-diol = 6-{6-[6-(2,4-dihydroxyphenyl)-2-{4-[(E)-2-(2,4-dihydroxyphenyl)ethenyl]-2,6-dihydroxyphenyl}-6-hydroxy-4-methylcyclohex-3-ene-1-carbonyl]-3-hydroxy-2-(3-methylbut-2-en-1-yl)phenoxy}-3,4,5-trihydroxyoxane-2-carboxylic acid
2-{6-[2,4-dihydroxy-3-(3-methylbut-2-en-1-yl)benzoyl]-5-(2,4-dihydroxyphenyl)-5-hydroxy-3-methylcyclohex-2-en-1-yl}-5-[(E)-2-(2,4-dihydroxyphenyl)ethenyl]benzene-1,3-diol = 6-(4-{6-[2,4-dihydroxy-3-(3-methylbut-2-en-1-yl)benzoyl]-5-{4-[(E)-2-(2,4-dihydroxyphenyl)ethenyl]-2,6-dihydroxyphenyl}-1-hydroxy-3-methylcyclohex-3-en-1-yl}-3-hydroxyphenoxy)-3,4,5-trihydroxyoxane-2-carboxylic acid
2-{6-[2,4-dihydroxy-3-(3-methylbut-2-en-1-yl)benzoyl]-5-(2,4-dihydroxyphenyl)-5-hydroxy-3-methylcyclohex-2-en-1-yl}-5-[(E)-2-(2,4-dihydroxyphenyl)ethenyl]benzene-1,3-diol = 6-(2-{6-[2,4-dihydroxy-3-(3-methylbut-2-en-1-yl)benzoyl]-5-{4-[(E)-2-(2,4-dihydroxyphenyl)ethenyl]-2,6-dihydroxyphenyl}-1-hydroxy-3-methylcyclohex-3-en-1-yl}-5-hydroxyphenoxy)-3,4,5-trihydroxyoxane-2-carboxylic acid
2-{6-[2,4-dihydroxy-3-(3-methylbut-2-en-1-yl)benzoyl]-5-(2,4-dihydroxyphenyl)-5-hydroxy-3-methylcyclohex-2-en-1-yl}-5-[(E)-2-(2,4-dihydroxyphenyl)ethenyl]benzene-1,3-diol = 6-(2-{6-[2,4-dihydroxy-3-(3-methylbut-2-en-1-yl)benzoyl]-5-(2,4-dihydroxyphenyl)-5-hydroxy-3-methylcyclohex-2-en-1-yl}-5-[(E)-2-(2,4-dihydroxyphenyl)ethenyl]-3-hydroxyphenoxy)-3,4,5-trihydroxyoxane-2-carboxylic acid
2-{6-[2,4-dihydroxy-3-(3-methylbut-2-en-1-yl)benzoyl]-5-(2,4-dihydroxyphenyl)-5-hydroxy-3-methylcyclohex-2-en-1-yl}-5-[(E)-2-(2,4-dihydroxyphenyl)ethenyl]benzene-1,3-diol = 6-{4-[(E)-2-(4-{6-[2,4-dihydroxy-3-(3-methylbut-2-en-1-yl)benzoyl]-5-(2,4-dihydroxyphenyl)-5-hydroxy-3-methylcyclohex-2-en-1-yl}-3,5-dihydroxyphenyl)ethenyl]-3-hydroxyphenoxy}-3,4,5-trihydroxyoxane-2-carboxylic acid
2-{6-[2,4-dihydroxy-3-(3-methylbut-2-en-1-yl)benzoyl]-5-(2,4-dihydroxyphenyl)-5-hydroxy-3-methylcyclohex-2-en-1-yl}-5-[(E)-2-(2,4-dihydroxyphenyl)ethenyl]benzene-1,3-diol = 6-{2-[(E)-2-(4-{6-[2,4-dihydroxy-3-(3-methylbut-2-en-1-yl)benzoyl]-5-(2,4-dihydroxyphenyl)-5-hydroxy-3-methylcyclohex-2-en-1-yl}-3,5-dihydroxyphenyl)ethenyl]-5-hydroxyphenoxy}-3,4,5-trihydroxyoxane-2-carboxylic acid
2-{6-[2,4-dihydroxy-3-(3-methylbut-2-en-1-yl)benzoyl]-5-(2,4-dihydroxyphenyl)-5-hydroxy-3-methylcyclohex-2-en-1-yl}-5-[(E)-2-(2,4-dihydroxyphenyl)ethenyl]benzene-1,3-diol = 6-{4-[6-(2,4-dihydroxyphenyl)-2-{4-[2-(2,4-dihydroxyphenyl)ethenyl]-2,6-dihydroxyphenyl}-6-hydroxy-4-methylcyclohex-3-ene-1-carbonyl]-3-hydroxy-2-(3-methylbut-2-en-1-yl)phenoxy}-3,4,5-trihydroxyoxane-2-carboxylic acid
2-{6-[2,4-dihydroxy-3-(3-methylbut-2-en-1-yl)benzoyl]-5-(2,4-dihydroxyphenyl)-3-methylcyclohex-2-en-1-yl}-5-[3-(2,4-dihydroxyphenyl)oxiran-2-yl]benzene-1,3-diol = 6-{6-[6-(2,4-dihydroxyphenyl)-2-{4-[3-(2,4-dihydroxyphenyl)oxiran-2-yl]-2,6-dihydroxyphenyl}-4-methylcyclohex-3-ene-1-carbonyl]-3-hydroxy-2-(3-methylbut-2-en-1-yl)phenoxy}-3,4,5-trihydroxyoxane-2-carboxylic acid
2-{6-[2,4-dihydroxy-3-(3-methylbut-2-en-1-yl)benzoyl]-5-(2,4-dihydroxyphenyl)-3-methylcyclohex-2-en-1-yl}-5-[3-(2,4-dihydroxyphenyl)oxiran-2-yl]benzene-1,3-diol = 6-(4-{6-[2,4-dihydroxy-3-(3-methylbut-2-en-1-yl)benzoyl]-5-{4-[3-(2,4-dihydroxyphenyl)oxiran-2-yl]-2,6-dihydroxyphenyl}-3-methylcyclohex-3-en-1-yl}-3-hydroxyphenoxy)-3,4,5-trihydroxyoxane-2-carboxylic acid
2-{6-[2,4-dihydroxy-3-(3-methylbut-2-en-1-yl)benzoyl]-5-(2,4-dihydroxyphenyl)-3-methylcyclohex-2-en-1-yl}-5-[3-(2,4-dihydroxyphenyl)oxiran-2-yl]benzene-1,3-diol = 6-(2-{6-[2,4-dihydroxy-3-(3-methylbut-2-en-1-yl)benzoyl]-5-{4-[3-(2,4-dihydroxyphenyl)oxiran-2-yl]-2,6-dihydroxyphenyl}-3-methylcyclohex-3-en-1-yl}-5-hydroxyphenoxy)-3,4,5-trihydroxyoxane-2-carboxylic acid
2-{6-[2,4-dihydroxy-3-(3-methylbut-2-en-1-yl)benzoyl]-5-(2,4-dihydroxyphenyl)-3-methylcyclohex-2-en-1-yl}-5-[3-(2,4-dihydroxyphenyl)oxiran-2-yl]benzene-1,3-diol = 6-(2-{6-[2,4-dihydroxy-3-(3-methylbut-2-en-1-yl)benzoyl]-5-(2,4-dihydroxyphenyl)-3-methylcyclohex-2-en-1-yl}-5-[3-(2,4-dihydroxyphenyl)oxiran-2-yl]-3-hydroxyphenoxy)-3,4,5-trihydroxyoxane-2-carboxylic acid
2-{6-[2,4-dihydroxy-3-(3-methylbut-2-en-1-yl)benzoyl]-5-(2,4-dihydroxyphenyl)-3-methylcyclohex-2-en-1-yl}-5-[3-(2,4-dihydroxyphenyl)oxiran-2-yl]benzene-1,3-diol = 6-{4-[3-(4-{6-[2,4-dihydroxy-3-(3-methylbut-2-en-1-yl)benzoyl]-5-(2,4-dihydroxyphenyl)-3-methylcyclohex-2-en-1-yl}-3,5-dihydroxyphenyl)oxiran-2-yl]-3-hydroxyphenoxy}-3,4,5-trihydroxyoxane-2-carboxylic acid
2-{6-[2,4-dihydroxy-3-(3-methylbut-2-en-1-yl)benzoyl]-5-(2,4-dihydroxyphenyl)-3-methylcyclohex-2-en-1-yl}-5-[3-(2,4-dihydroxyphenyl)oxiran-2-yl]benzene-1,3-diol = 6-{2-[3-(4-{6-[2,4-dihydroxy-3-(3-methylbut-2-en-1-yl)benzoyl]-5-(2,4-dihydroxyphenyl)-3-methylcyclohex-2-en-1-yl}-3,5-dihydroxyphenyl)oxiran-2-yl]-5-hydroxyphenoxy}-3,4,5-trihydroxyoxane-2-carboxylic acid
2-{6-[2,4-dihydroxy-3-(3-methylbut-2-en-1-yl)benzoyl]-5-(2,4-dihydroxyphenyl)-3-methylcyclohex-2-en-1-yl}-5-[3-(2,4-dihydroxyphenyl)oxiran-2-yl]benzene-1,3-diol = 6-{4-[6-(2,4-dihydroxyphenyl)-2-{4-[3-(2,4-dihydroxyphenyl)oxiran-2-yl]-2,6-dihydroxyphenyl}-4-methylcyclohex-3-ene-1-carbonyl]-3-hydroxy-2-(3-methylbut-2-en-1-yl)phenoxy}-3,4,5-trihydroxyoxane-2-carboxylic acid
2-[5-(2,4-dihydroxyphenyl)-6-{3-[(3,3-dimethyloxiran-2-yl)methyl]-2,4-dihydroxybenzoyl}-3-methylcyclohex-2-en-1-yl]-5-[(E)-2-(2,4-dihydroxyphenyl)ethenyl]benzene-1,3-diol = 6-{6-[6-(2,4-dihydroxyphenyl)-2-{4-[(E)-2-(2,4-dihydroxyphenyl)ethenyl]-2,6-dihydroxyphenyl}-4-methylcyclohex-3-ene-1-carbonyl]-2-[(3,3-dimethyloxiran-2-yl)methyl]-3-hydroxyphenoxy}-3,4,5-trihydroxyoxane-2-carboxylic acid
2-[5-(2,4-dihydroxyphenyl)-6-{3-[(3,3-dimethyloxiran-2-yl)methyl]-2,4-dihydroxybenzoyl}-3-methylcyclohex-2-en-1-yl]-5-[(E)-2-(2,4-dihydroxyphenyl)ethenyl]benzene-1,3-diol = 6-[4-(5-{4-[(E)-2-(2,4-dihydroxyphenyl)ethenyl]-2,6-dihydroxyphenyl}-6-{3-[(3,3-dimethyloxiran-2-yl)methyl]-2,4-dihydroxybenzoyl}-3-methylcyclohex-3-en-1-yl)-3-hydroxyphenoxy]-3,4,5-trihydroxyoxane-2-carboxylic acid
2-[5-(2,4-dihydroxyphenyl)-6-{3-[(3,3-dimethyloxiran-2-yl)methyl]-2,4-dihydroxybenzoyl}-3-methylcyclohex-2-en-1-yl]-5-[(E)-2-(2,4-dihydroxyphenyl)ethenyl]benzene-1,3-diol = 6-[2-(5-{4-[(E)-2-(2,4-dihydroxyphenyl)ethenyl]-2,6-dihydroxyphenyl}-6-{3-[(3,3-dimethyloxiran-2-yl)methyl]-2,4-dihydroxybenzoyl}-3-methylcyclohex-3-en-1-yl)-5-hydroxyphenoxy]-3,4,5-trihydroxyoxane-2-carboxylic acid
2-[5-(2,4-dihydroxyphenyl)-6-{3-[(3,3-dimethyloxiran-2-yl)methyl]-2,4-dihydroxybenzoyl}-3-methylcyclohex-2-en-1-yl]-5-[(E)-2-(2,4-dihydroxyphenyl)ethenyl]benzene-1,3-diol = 6-{2-[5-(2,4-dihydroxyphenyl)-6-{3-[(3,3-dimethyloxiran-2-yl)methyl]-2,4-dihydroxybenzoyl}-3-methylcyclohex-2-en-1-yl]-5-[(E)-2-(2,4-dihydroxyphenyl)ethenyl]-3-hydroxyphenoxy}-3,4,5-trihydroxyoxane-2-carboxylic acid
2-[5-(2,4-dihydroxyphenyl)-6-{3-[(3,3-dimethyloxiran-2-yl)methyl]-2,4-dihydroxybenzoyl}-3-methylcyclohex-2-en-1-yl]-5-[(E)-2-(2,4-dihydroxyphenyl)ethenyl]benzene-1,3-diol = 6-{4-[(E)-2-{4-[5-(2,4-dihydroxyphenyl)-6-{3-[(3,3-dimethyloxiran-2-yl)methyl]-2,4-dihydroxybenzoyl}-3-methylcyclohex-2-en-1-yl]-3,5-dihydroxyphenyl}ethenyl]-3-hydroxyphenoxy}-3,4,5-trihydroxyoxane-2-carboxylic acid
2-[5-(2,4-dihydroxyphenyl)-6-{3-[(3,3-dimethyloxiran-2-yl)methyl]-2,4-dihydroxybenzoyl}-3-methylcyclohex-2-en-1-yl]-5-[(E)-2-(2,4-dihydroxyphenyl)ethenyl]benzene-1,3-diol = 6-{2-[(E)-2-{4-[5-(2,4-dihydroxyphenyl)-6-{3-[(3,3-dimethyloxiran-2-yl)methyl]-2,4-dihydroxybenzoyl}-3-methylcyclohex-2-en-1-yl]-3,5-dihydroxyphenyl}ethenyl]-5-hydroxyphenoxy}-3,4,5-trihydroxyoxane-2-carboxylic acid
2-[5-(2,4-dihydroxyphenyl)-6-{3-[(3,3-dimethyloxiran-2-yl)methyl]-2,4-dihydroxybenzoyl}-3-methylcyclohex-2-en-1-yl]-5-[(E)-2-(2,4-dihydroxyphenyl)ethenyl]benzene-1,3-diol = 6-{4-[6-(2,4-dihydroxyphenyl)-2-{4-[(E)-2-(2,4-dihydroxyphenyl)ethenyl]-2,6-dihydroxyphenyl}-4-methylcyclohex-3-ene-1-carbonyl]-2-[(3,3-dimethyloxiran-2-yl)methyl]-3-hydroxyphenoxy}-3,4,5-trihydroxyoxane-2-carboxylic acid
2-{3-[2,4-dihydroxy-3-(3-methylbut-2-en-1-yl)benzoyl]-4-(2,4-dihydroxyphenyl)-6-methyl-7-oxabicyclo[4.1.0]heptan-2-yl}-5-[(E)-2-(2,4-dihydroxyphenyl)ethenyl]benzene-1,3-diol = 6-{6-[4-(2,4-dihydroxyphenyl)-2-{4-[(E)-2-(2,4-dihydroxyphenyl)ethenyl]-2,6-dihydroxyphenyl}-6-methyl-7-oxabicyclo[4.1.0]heptane-3-carbonyl]-3-hydroxy-2-(3-methylbut-2-en-1-yl)phenoxy}-3,4,5-trihydroxyoxane-2-carboxylic acid
2-{3-[2,4-dihydroxy-3-(3-methylbut-2-en-1-yl)benzoyl]-4-(2,4-dihydroxyphenyl)-6-methyl-7-oxabicyclo[4.1.0]heptan-2-yl}-5-[(E)-2-(2,4-dihydroxyphenyl)ethenyl]benzene-1,3-diol = 6-(4-{4-[2,4-dihydroxy-3-(3-methylbut-2-en-1-yl)benzoyl]-5-{4-[(E)-2-(2,4-dihydroxyphenyl)ethenyl]-2,6-dihydroxyphenyl}-1-methyl-7-oxabicyclo[4.1.0]heptan-3-yl}-3-hydroxyphenoxy)-3,4,5-trihydroxyoxane-2-carboxylic acid
2-{3-[2,4-dihydroxy-3-(3-methylbut-2-en-1-yl)benzoyl]-4-(2,4-dihydroxyphenyl)-6-methyl-7-oxabicyclo[4.1.0]heptan-2-yl}-5-[(E)-2-(2,4-dihydroxyphenyl)ethenyl]benzene-1,3-diol = 6-(2-{4-[2,4-dihydroxy-3-(3-methylbut-2-en-1-yl)benzoyl]-5-{4-[(E)-2-(2,4-dihydroxyphenyl)ethenyl]-2,6-dihydroxyphenyl}-1-methyl-7-oxabicyclo[4.1.0]heptan-3-yl}-5-hydroxyphenoxy)-3,4,5-trihydroxyoxane-2-carboxylic acid
2-{3-[2,4-dihydroxy-3-(3-methylbut-2-en-1-yl)benzoyl]-4-(2,4-dihydroxyphenyl)-6-methyl-7-oxabicyclo[4.1.0]heptan-2-yl}-5-[(E)-2-(2,4-dihydroxyphenyl)ethenyl]benzene-1,3-diol = 6-(2-{3-[2,4-dihydroxy-3-(3-methylbut-2-en-1-yl)benzoyl]-4-(2,4-dihydroxyphenyl)-6-methyl-7-oxabicyclo[4.1.0]heptan-2-yl}-5-[(E)-2-(2,4-dihydroxyphenyl)ethenyl]-3-hydroxyphenoxy)-3,4,5-trihydroxyoxane-2-carboxylic acid
2-{3-[2,4-dihydroxy-3-(3-methylbut-2-en-1-yl)benzoyl]-4-(2,4-dihydroxyphenyl)-6-methyl-7-oxabicyclo[4.1.0]heptan-2-yl}-5-[(E)-2-(2,4-dihydroxyphenyl)ethenyl]benzene-1,3-diol = 6-{4-[(E)-2-(4-{3-[2,4-dihydroxy-3-(3-methylbut-2-en-1-yl)benzoyl]-4-(2,4-dihydroxyphenyl)-6-methyl-7-oxabicyclo[4.1.0]heptan-2-yl}-3,5-dihydroxyphenyl)ethenyl]-3-hydroxyphenoxy}-3,4,5-trihydroxyoxane-2-carboxylic acid
2-{3-[2,4-dihydroxy-3-(3-methylbut-2-en-1-yl)benzoyl]-4-(2,4-dihydroxyphenyl)-6-methyl-7-oxabicyclo[4.1.0]heptan-2-yl}-5-[(E)-2-(2,4-dihydroxyphenyl)ethenyl]benzene-1,3-diol = 6-{2-[(E)-2-(4-{3-[2,4-dihydroxy-3-(3-methylbut-2-en-1-yl)benzoyl]-4-(2,4-dihydroxyphenyl)-6-methyl-7-oxabicyclo[4.1.0]heptan-2-yl}-3,5-dihydroxyphenyl)ethenyl]-5-hydroxyphenoxy}-3,4,5-trihydroxyoxane-2-carboxylic acid
2-{3-[2,4-dihydroxy-3-(3-methylbut-2-en-1-yl)benzoyl]-4-(2,4-dihydroxyphenyl)-6-methyl-7-oxabicyclo[4.1.0]heptan-2-yl}-5-[(E)-2-(2,4-dihydroxyphenyl)ethenyl]benzene-1,3-diol = 6-{4-[4-(2,4-dihydroxyphenyl)-2-{4-[(E)-2-(2,4-dihydroxyphenyl)ethenyl]-2,6-dihydroxyphenyl}-6-methyl-7-oxabicyclo[4.1.0]heptane-3-carbonyl]-3-hydroxy-2-(3-methylbut-2-en-1-yl)phenoxy}-3,4,5-trihydroxyoxane-2-carboxylic acid
5-{6-[2,4-dihydroxy-3-(3-methylbut-2-en-1-yl)benzoyl]-5-{4-[(E)-2-(2,4-dihydroxyphenyl)ethenyl]-2,6-dihydroxyphenyl}-3-methylcyclohex-3-en-1-yl}benzene-1,2,4-triol = 6-(5-{6-[2,4-dihydroxy-3-(3-methylbut-2-en-1-yl)benzoyl]-5-{4-[(E)-2-(2,4-dihydroxyphenyl)ethenyl]-2,6-dihydroxyphenyl}-3-methylcyclohex-3-en-1-yl}-2,4-dihydroxyphenoxy)-3,4,5-trihydroxyoxane-2-carboxylic acid
5-{6-[2,4-dihydroxy-3-(3-methylbut-2-en-1-yl)benzoyl]-5-{4-[(E)-2-(2,4-dihydroxyphenyl)ethenyl]-2,6-dihydroxyphenyl}-3-methylcyclohex-3-en-1-yl}benzene-1,2,4-triol = 6-[6-(2-{4-[(E)-2-(2,4-dihydroxyphenyl)ethenyl]-2,6-dihydroxyphenyl}-4-methyl-6-(2,4,5-trihydroxyphenyl)cyclohex-3-ene-1-carbonyl)-3-hydroxy-2-(3-methylbut-2-en-1-yl)phenoxy]-3,4,5-trihydroxyoxane-2-carboxylic acid
5-{6-[2,4-dihydroxy-3-(3-methylbut-2-en-1-yl)benzoyl]-5-{4-[(E)-2-(2,4-dihydroxyphenyl)ethenyl]-2,6-dihydroxyphenyl}-3-methylcyclohex-3-en-1-yl}benzene-1,2,4-triol = 6-(4-{6-[2,4-dihydroxy-3-(3-methylbut-2-en-1-yl)benzoyl]-5-{4-[(E)-2-(2,4-dihydroxyphenyl)ethenyl]-2,6-dihydroxyphenyl}-3-methylcyclohex-3-en-1-yl}-2,5-dihydroxyphenoxy)-3,4,5-trihydroxyoxane-2-carboxylic acid
5-{6-[2,4-dihydroxy-3-(3-methylbut-2-en-1-yl)benzoyl]-5-{4-[(E)-2-(2,4-dihydroxyphenyl)ethenyl]-2,6-dihydroxyphenyl}-3-methylcyclohex-3-en-1-yl}benzene-1,2,4-triol = 6-(2-{6-[2,4-dihydroxy-3-(3-methylbut-2-en-1-yl)benzoyl]-5-{4-[(E)-2-(2,4-dihydroxyphenyl)ethenyl]-2,6-dihydroxyphenyl}-3-methylcyclohex-3-en-1-yl}-4,5-dihydroxyphenoxy)-3,4,5-trihydroxyoxane-2-carboxylic acid
5-{6-[2,4-dihydroxy-3-(3-methylbut-2-en-1-yl)benzoyl]-5-{4-[(E)-2-(2,4-dihydroxyphenyl)ethenyl]-2,6-dihydroxyphenyl}-3-methylcyclohex-3-en-1-yl}benzene-1,2,4-triol = 6-(2-{6-[2,4-dihydroxy-3-(3-methylbut-2-en-1-yl)benzoyl]-3-methyl-5-(2,4,5-trihydroxyphenyl)cyclohex-2-en-1-yl}-5-[(E)-2-(2,4-dihydroxyphenyl)ethenyl]-3-hydroxyphenoxy)-3,4,5-trihydroxyoxane-2-carboxylic acid